Pathway: polypeptide chain elongation
Organism: Chelativorans sp. (strain BNC1)

Class: Protein biosynthesis

Member: Elongation factor P, gene efp (Meso_3184), UniProt Q11DG9
  Location: Cytoplasm
  Function: Involved in peptide bond synthesis. Stimulates efficient translation and peptide-bond synthesis on native or reconstituted 70S ribosomes in vitro. Probably functions indirectly by altering the affinity of the ribosome for aminoacyl-tRNA, thus increasing their reactivity as acceptors for peptidyl transferase.
  Evidence for the pathway: by sequence model
